Curated chemical-gene interactions, Comparative Toxicogenomics Database
Organism: Rattus norvegicus

The compound results in decreased activity of protein:
- Ache (PMID 37843801)

The compound results in increased activity of protein:
- Nfe2l2 (PMID 27166148)

Interactions in context:
- the compound inhibits the reaction [Freund's Adjuvant results in increased expression of CCN1 protein] (PMID 32044269)
- the compound inhibits the reaction [Freund's Adjuvant results in increased expression of CSF2 protein] (PMID 32044269)
- the compound promotes the reaction [bisphenol A results in increased expression of CTNNB1 mRNA] (PMID 37843801)
- the compound inhibits the reaction [bisphenol A results in increased expression of DKK1 mRNA] (PMID 37843801)
- the compound inhibits the reaction [bisphenol A results in increased expression of GSK3B mRNA] (PMID 37843801)
- the compound inhibits the reaction [Freund's Adjuvant results in increased expression of IL23A protein] (PMID 32044269)
- the compound inhibits the reaction [bisphenol A results in increased phosphorylation of MAPT protein] (PMID 37843801)
- the compound promotes the reaction [bisphenol A results in increased expression of NEUROD1 mRNA] (PMID 37843801)
- the compound inhibits the reaction [Freund's Adjuvant results in increased phosphorylation of STAT3 protein] (PMID 32044269)
- the compound inhibits the reaction [Freund's Adjuvant results in increased expression of TLR3 protein] (PMID 32044269)
- the compound inhibits the reaction [bisphenol A results in increased expression of WIF1 mRNA] (PMID 37843801)
- the compound inhibits the reaction [bisphenol A results in decreased expression of WNT3A mRNA] (PMID 37843801)

Effects on cell and tissue processes:
- the compound inhibits the reaction [[[IL17A protein co-treated with Freund's Adjuvant] results in increased cellular response to DNA damage stimulus] which results in increased abundance of Bromodeoxyuridine], in Synoviocytes, Cells, Cultured (PMID 32044269)
- the compound inhibits the reaction [Freund's Adjuvant results in increased inflammatory response], in Joints (PMID 32044269)
- the compound promotes the reaction [[bisphenol A co-treated with NGF protein] results in increased positive regulation of neuron projection development], in PC12 Cells (PMID 37843801)
- the compound inhibits the reaction [Lipopolysaccharides results in increased positive regulation of NF-kappaB transcription factor activity], in Astrocytes, Cell Line (PMID 27166148)

Compound: cyanidin (MeSH C017154)
